3-cyano-N-(1,3-diphenyl-1H-pyrazol-5-yl)benzamide
Rattus norvegicus, Comparative Toxicogenomics Database, MeSH C494553

Interactions in context:
- [3-cyano-N-(1,3-diphenyl-1H-pyrazol-5-yl)benzamide binds to GRM5 protein] promotes the reaction [3,5-dihydroxyphenylglycine binds to and results in increased activity of GRM5 protein] (PMID 15608073)
- [3-cyano-N-(1,3-diphenyl-1H-pyrazol-5-yl)benzamide binds to GRM5 protein] promotes the reaction [Quisqualic Acid binds to and results in increased activity of GRM5 protein] (PMID 15608073)
